IL-10 receptor family
Class: catalytic receptor

Members:
1. Interleukin-10 receptor, subunit Interleukin 10 receptor, α subunit|Interleukin 10 receptor, β subunit
2. Interleukin-20 receptor, subunit Interleukin 20 receptor, α subunit|Interleukin 20 receptor, β subunit
3. Interleukin-22α1/20β heteromer, subunit Interleukin 20 receptor, β subunit|Interleukin 22 receptor, α1 subunit
4. Interleukin-22α1/10β heteromer, subunit Interleukin 10 receptor, β subunit|Interleukin 22 receptor, α1 subunit
5. Interleukin-22 receptor α2: IL22RA2 (interleukin 22 receptor subunit alpha 2)
6. Interferon-λ receptor 1, subunit Interferon-λ receptor subunit 1|Interleukin 10 receptor, β subunit
7. Interleukin 10 receptor, α subunit: IL10RA (interleukin 10 receptor subunit alpha)
8. Interleukin 10 receptor, β subunit: IL10RB (interleukin 10 receptor subunit beta)
9. Interleukin 20 receptor, α subunit: IL20RA (interleukin 20 receptor subunit alpha)
10. Interleukin 20 receptor, β subunit: IL20RB (interleukin 20 receptor subunit beta)
11. Interleukin 22 receptor, α1 subunit: IL22RA1 (interleukin 22 receptor subunit alpha 1)
12. Interferon-λ receptor subunit 1: IFNLR1 (interferon lambda receptor 1)